# yybP-ykoY regulon

Organism: Shewanella oneidensis MR-1
Source: RegPrecise 3
Regulator type: RNA regulatory element
Size: 1 genes in 1 operons
Method: comparative genomics reconstruction; positions are relative to the first gene's start codon

Regulated operons:
- COG2119. Element: CCATCTCGCTTCGGG... at -158 (score 45.4). Genes: COG2119 (SO_1071): Predicted memrane protein, COG2119.

Regulator family: RF00080
Regulog: yybP-ykoY - Shewanellaceae
